Pathway figure: Targeting Energy Metabolism in Cancer Treatment
Paper: Targeting Energy Metabolism in Cancer Treatment. Joanna Kubik, et al. Int J Mol Sci. 2022 May;23(10):5572. PMC9146201, F1
Candidate Homo sapiens genes, from OCR of the figure and alias matching: HK2, GAPDH, PGK1, ENO2
Candidate Mus musculus genes, from OCR of the figure and alias matching: Hk2, Gapdh, Pgk1, Eno2

Caption: Graphical representation of inhibitors of glucose transport, glycolysis pathway, 6GPDH, and its metabolic target. GLUT—glucose transporter; HK2—hexokinase type 2; 2-DG—2-deoxyglucose; 3-BP—3-bromopyruvate; BNBZ—benitrobenrazide; DHEA—dehydroepiandosterone; 6-AN—6-aminonicotinamide; ZA—zoledronic acid; 6GPDH—glucose-6-phosphate dehydrogenase; PGI—phosphoglucose isomerase; PFK1—phosphofructokinase 1; ALDO—aldolase; TIM—triosephosphate isomerase; GAPDH—glyceraldehyde 3-phosphate dehydrogenase; KA—koningic acid; MG—methylglyoxal; PGK1—phosphoglycerate kinase 1; PGAM1—phosphoglycerate mutase 1; EGCG—epigallocatechin-3-gallate; ENO2—γ-enolase; PK—pyruvate kinase; LDH—lactate dehydrogenase; MCT1—monocarboxylate transporter 1.
